Ortholog: filamin-C
KEGG ortholog K27393
Symbol: FLNC

Pathways:
  Cytoskeleton in muscle cells (map04820)

Diseases:
  Hypertrophic cardiomyopathy (H00292)
  Distal myopathy (H00594)
  Myofibrillar myopathies (H00595)
  Restrictive cardiomyopathy (H01219)

Functional classification:
  KEGG Orthology (KO) > Brite Hierarchies > Protein families: signaling and cellular processes > Cytoskeleton proteins
  Cytoskeleton proteins > Eukaryotic cytoskeleton proteins > Actin filaments / Microfilaments > Actin-binding proteins > Cross-linking proteins
  Cytoskeleton proteins > Eukaryotic cytoskeleton proteins > Intermediate filaments > Intermediate filament-binding proteins

Genes in model organisms:
  Homo sapiens (human): FLNC
  Mus musculus (house mouse): Flnc
  Rattus norvegicus (rat): Flnc
  Danio rerio (zebrafish): flnca, flncb

References:
  Muranova LK et al. Interaction of the C-terminal immunoglobulin-like domains (Ig 22-24) of filamin C with human small heat shock proteins. Biochimie 219:146-154 (2024) doi:10.1016/j.biochi.2023.11.010
